Suggested photocatalytic degradation pathway scheme for IC under visible light irradiation with the presence of ZnBiSbO4 prepared by a solid-state reaction method at 800 °C for 35 h
Synthesis, Characterization and Photocatalytic Activity of New Photocatalyst ZnBiSbO4 under Visible Light Irradiation. Jingfei Luan, et al. Int J Mol Sci. 2014 Jun;15(6):9459-9480. PMC4100104, F15
